MNXR115549: Phthalyl-amide amidohydrolase

Reaction: phthalate (MNXM1245) + a substituted amine (MNXM12468) = a phtalamide (MNXM97199) + H2O (WATER)
Not balanced or not checked.
Compounds:
- phthalate (MNXM1245; chebi:17563), C8H4O4, charge -2, SMILES O=C([O-])C1=CC=CC=C1C(=O)[O-]
- a substituted amine (MNXM12468; metacycM:SUBSTITUTED-AMINE), H5N*, charge 0, SMILES [H]N([H])[*]([H])([H])[H]
- a phtalamide (MNXM97199; chebi:65295), C8H5NO3*, charge -1, SMILES [*]NC(=O)C1=C(C(=O)[O-])C=CC=C1
- H2O (WATER; mnx:WATER), H2O, charge 0, SMILES [H]O[H]
EC numbers: 3.5.1.79 (phthalyl amidase)

The same reaction in each source database:
- MetaCyc 3.5.1.79-RXN: a phthalylamide + H2O => phthalate + a substituted amine + H+
- ModelSEED rxn03503 (Phthalyl-amide amidohydrolase; R05167): H2O + Phthalylamide = Phthalate + Substituted amine
